MNXR190057: UDP-glucose 4-epimerase

Reaction: UDP-N-acetylgalactosamine (MNXM1101259) = UDP-N-acetyl-alpha-D-glucosamine (MNXM1104529) + 2 H(+) (MNXM1)
Mass and charge balanced.
Compounds:
- UDP-N-acetylgalactosamine (MNXM1101259; sabiorkM:24711), C17H27N3O17P2, charge 0, SMILES CC(O)=NC1C(OP(=O)(O)OP(=O)(O)OCC2OC(N3C=CC(O)=NC3=O)C(O)C2O)OC(CO)C(O)C1O
- UDP-N-acetyl-alpha-D-glucosamine (MNXM1104529; chebi:57705), C17H25N3O17P2, charge -2, SMILES CC(=O)N[C@H]1[C@@H](OP(=O)([O-])OP(=O)([O-])OC[C@H]2O[C@@H](N3C=CC(=O)NC3=O)[C@H](O)[C@@H]2O)O[C@H](CO)[C@@H](O)[C@@H]1O
- H(+) (MNXM1; mnx:PROTON), H, charge 1, SMILES [H+]
EC numbers: 5.1.3.2 (UDP-glucose 4-epimerase)

The same reaction in each source database:
- SABIO-RK 9890: UDP-N-acetylgalactosamine = UDP-N-acetyl-D-glucosamine
